chorismate mutase:tyrA (T-protein, tyrA, UniProt P07023)

Organism: Escherichia coli K-12
EC: 5.4.99.5; 1.3.1.12
Copies in the complex: 2

Reactions catalysed
Chorismate => Prephenate
Prephenate + NAD => NADH + Carbon dioxide + 4-Hydroxyphenylpyruvic acid

Reactions it takes part in
 fused chorismate mutase T/prephenate dehydrogenase => chorismate mutase:tyrA

Function
Involved in oxidation-reduction process. Chorismate = prephenate.